iHN637: Peptidoglycan Biosynthesis
Organism: Clostridium ljungdahlii DSM 13528
9 reactions and 14 genes.

1. D-alanine-D-alanine ligase (reversible), EC 6.3.2.4
   2 D-Alanine + ATP <-> ADP + D-Alanyl-D-alanine + H+ + Phosphate  (cytosol)
   Genes: CLJU_RS15825

2. UDP-N-acetylmuramoyl-L-alanyl-D-glutamyl-meso-2,6-diaminopimeloyl-D-alanyl-D-alanine synthetase, EC 6.3.2.10
   D-Alanyl-D-alanine + ATP + UDP-N-acetylmuramoyl-L-alanyl-D-gamma-glutamyl-meso-2,6-diaminopimelate -> ADP + H+ + Phosphate + UDP-N-acetylmuramoyl-L-alanyl-D-glutamyl-meso-2,6-diaminopimeloyl-D-alanyl-D-alanine  (cytosol)
   Genes: CLJU_RS05195

3. N-acetylmuramoyl-L-alanine amidase, EC 3.5.1.28
   N-Acetyl-D-muramoyl-L-alanine + H2O -> N-Acetyl-D-muramoate + L-Alanine  (cytosol)
   Genes: CLJU_RS02360 or CLJU_RS15325 or CLJU_RS00915 or CLJU_RS19935

4. UDP-N-acetylmuramoyl-L-alanine synthetase, EC 6.3.2.8
   L-Alanine + ATP + UDP-N-acetylmuramate -> ADP + H+ + Phosphate + UDP-N-acetylmuramoyl-L-alanine  (cytosol)
   Genes: CLJU_RS20600

5. UDP-N-acetylmuramoyl-L-alanyl-D-glutamate synthetase, EC 6.3.2.9
   ATP + D-Glutamate + UDP-N-acetylmuramoyl-L-alanine -> ADP + H+ + Phosphate + UDP-N-acetylmuramoyl-L-alanyl-D-glutamate  (cytosol)
   Genes: murD [CLJU_RS20420]

6. UDP-N-acetylmuramoyl-L-alanyl-D-glutamyl-meso-2,6-diaminopimelate synthetase, EC 6.3.2.13
   Meso-2,6-Diaminoheptanedioate + ATP + UDP-N-acetylmuramoyl-L-alanyl-D-glutamate -> ADP + H+ + Phosphate + UDP-N-acetylmuramoyl-L-alanyl-D-gamma-glutamyl-meso-2,6-diaminopimelate  (cytosol)
   Genes: CLJU_RS05190

7. UDP-N-acetylglucosamine 1-carboxyvinyltransferase, EC 2.5.1.7
   Phosphoenolpyruvate + UDP-N-acetyl-D-glucosamine -> Phosphate + UDP-N-acetyl-3-O-(1-carboxyvinyl)-D-glucosamine  (cytosol)
   Genes: CLJU_RS01205 or CLJU_RS20680

8. UDP-N-acetylenolpyruvoylglucosamine reductase, EC 1.3.1.98
   H+ + NADPH + UDP-N-acetyl-3-O-(1-carboxyvinyl)-D-glucosamine -> NADP+ + UDP-N-acetylmuramate  (cytosol)
   Genes: murB [CLJU_RS01560]

9. Undecaprenyl-diphosphatase
   H2O + Undecaprenyl diphosphate -> H+ + Phosphate + Undecaprenyl phosphate  (cytosol)
   Genes: CLJU_RS07805 or CLJU_RS03055

Genes: CLJU_RS15825, CLJU_RS02360, CLJU_RS15325, CLJU_RS00915, CLJU_RS19935, CLJU_RS05190, murD, CLJU_RS01205, CLJU_RS20680, CLJU_RS20600, murB, CLJU_RS07805, CLJU_RS03055, CLJU_RS05195